SBF1: pathway-derived functional interactions
Reactome functional interaction network. Organism: Homo sapiens.

- SBF1 acts on [catalysis] CHM, CHML, GDI1, GDI2, RAB21.
- SBF1 is functionally linked, without direction, to [same complex, shared input] MTMR2.